Dorsal signaling ( Drosophila Toll-like receptor signaling )

Organism: Drosophila melanogaster
Source: INOH (Pathway Commons 12) MI0016964

PMID: 12495727, 15797509

Sub-pathways:
- expression of drosomycin ( Drosophila Toll-like receptor signaling )

Steps in order:

1. Phosphorylation reaction
Cactus => Cactus_p
Location: cytosol
PMID: 11812988, 11007948, 14751763, 14603309, 12495727
Followed by: step 2

2. Dissociation
Cactus_p:Dorsal => Cactus_p + Dorsal dimer
Location: cytosol
Where:
  Cactus_p:Dorsal = complex of Dorsal (dl), Cactus_p, Dorsal (dl)
  Dorsal dimer = complex of Dorsal (dl), Dorsal (dl)
PMID: 11812988, 11007948, 14603309, 12495727
Followed by: step 5, step 3

3. Translocation
Dorsal dimer [cytosol] => Dorsal dimer [nucleus]
PMID: 11812988, 12495727, 15797509
Followed by: step 4

4. Activation
Dorsal dimer => Dorsal dimer
Location: nucleus
PMID: 11934858, 12446795, 11447260

5. Proteasome degradation
Cactus_p => (degraded)
Location: cytosol
Catalysed by: 26S proteasome
PMID: 15476918, 14751763, 16924255, 14603309

Genes (sub-pathways included) (3): Drs, cact, dl
Homo sapiens genes: IGS_0000010, IGS_0000040, IGS_0000077